VEZF1
Organism: Homo sapiens
Identifier: Q14119
Protein name: Vascular endothelial zinc finger 1

Regulation collected from pathway and interaction resources:
- AR (Androgen receptor) regulates transcription of VEZF1 [HTRIdb; PMID 20610535]

Intercellular roles and location: intracellular